One subsystem of RECON1, a genome-scale metabolic model of Homo sapiens: 19 reactions and 14 genes.

1. D-3-Amino-isobutanoate:pyruvate aminotransferase, mitochondrial, EC 2.6.1.40
   D-3-Amino-isobutanoate + Pyruvate <=> 2-Methyl-3-oxopropanoate + L-Alanine  (mitochondria)

2. Cytosine deaminase, EC 3.5.4.1
   Cytosine + H2O + H+ => Ammonium + Uracil  (cytosol)

3. Dihydrouracil dehydrogenase (NADP), EC 1.3.1.2
   5,6-dihydrouracil + NADP+ <=> H+ + NADPH + Uracil  (cytosol)
   Genes: DPYD

4. Pyrimidine-nucleoside phosphorylase (uracil), EC 2.4.2.3, 2.4.2.2
   Phosphate + Uridine <=> Alpha-D-Ribose 1-phosphate + Uracil  (cytosol)
   Genes: UPP1 or UPP1 or UPP2

5. DCMP deaminase, EC 3.5.4.12
   DCMP + H2O + H+ <=> DUMP + Ammonium  (cytosol)
   Genes: DCTD

6. 5'-nucleotidase (dUMP), EC 3.1.3.5, 3.1.3.89
   DUMP + H2O => Deoxyuridine + Phosphate  (cytosol)
   Genes: NT5C

7. Dihydropyrimidinase (5,6-dihydrouracil), EC 3.5.2.2
   5,6-dihydrouracil + H2O => N-Carbamoyl-beta-alanine + H+  (cytosol)
   Genes: DPYS or DPYSL2 or DPYSL3

8. B-ureidopropionase, EC 3.5.1.6
   N-Carbamoyl-beta-alanine + H2O + 2 H+ => Beta-Alanine + CO2 + Ammonium  (cytosol)
   Genes: UPB1

9. Dihydropyrimidinase (dihydrothymine), EC 3.5.2.2
   5,6-Dihydrothymine + H2O => 3-Ureidoisobutyrate + H+  (cytosol)

10. Beta-ureidopropionase (D-3-amino-isobutanoate forming)
   3-Ureidoisobutyrate + H2O + 2 H+ => D-3-Amino-isobutanoate + CO2 + Ammonium  (cytosol)
   Genes: UPB1

11. Dihydrothymin dehydrogenase (NADP), EC 1.3.1.2
   5,6-Dihydrothymine + NADP+ <=> H+ + NADPH + Thymine  (cytosol)
   Genes: DPYD

12. Thymidine phosphorylase, EC 2.4.2.4, 2.4.2.2
   Phosphate + Thymidine <=> 2-Deoxy-D-ribose 1-phosphate + Thymine  (cytosol)
   Genes: TYMP

13. 2-deoxy-D-ribose 1-phosphate phosphorylase
   2-Deoxy-D-ribose 1-phosphate + H2O => Deoxyribose + Phosphate  (cytosol)

14. 5'-nucleotidase (UMP), EC 3.1.3.5
   H2O + UMP => Phosphate + Uridine  (cytosol)
   Genes: NT5C3A

15. 5'-nucleotidase (dCMP), EC 3.1.3.5, 3.1.3.89
   DCMP + H2O => Deoxycytidine + Phosphate  (cytosol)
   Genes: NT5C or NT5C1B or NT5C1B

16. Deoxycytidine deaminase, EC 3.5.4.5
   Deoxycytidine + H2O + H+ => Deoxyuridine + Ammonium  (cytosol)
   Genes: AICDA or CDA

17. 5'-nucleotidase (CMP), EC 3.1.3.5, 3.1.3.91
   CMP + H2O => Cytidine + Phosphate  (cytosol)
   Genes: NT5C3A

18. Cytidine deaminase, EC 3.5.4.5
   Cytidine + H2O + H+ => Ammonium + Uridine  (cytosol)
   Genes: AICDA or CDA

19. 5'-nucleotidase (dTMP), EC 3.1.3.35, 3.1.3.89, 3.1.3.5
   DTMP + H2O => Phosphate + Thymidine  (cytosol)
   Genes: NT5C

Subsystem: Pyrimidine Catabolism